Sodium Tanshinone IIA Sulfonate and MAPK/HIF1A Signaling Pathway
Sodium Tanshinone IIA Sulfonate Decreases Cigarette Smoke-Induced Inflammation and Oxidative Stress via Blocking the Activation of MAPK/HIF-1α Signaling Pathway. Ruijuan Guan, et al. Front Pharmacol. 2018;9:263. PMC5938387, F9

A schematic pathway illustrating the protective effects of STS against CS-induced COPD in mice. STS decreases the phosphorylation of ERK, p38 MAPK and JNK, which is responsible for HIF-1α down-regulation, resulting in protection against inflammatory responses, oxidative stress, emphysema and lung function decline in CS-exposed lungs.

Automatic matches of the figure's words to Homo sapiens gene names (unchecked): STS, MAPK8, MAPK9, MAPK10, EPHB2, MAPK1, MAPK3, CRK, MAPK14, AIMP2, GRAP2, AHSA1, POLDIP2, MAPK11, MAPK12, MAPK13, HIF1A
